A lipid-related gene of Rattus norvegicus (LIPID MAPS Proteome Database).

EC Number: 3.1.2.14
Summary: expressed in mammary gland [RGD, Feb 2006]
Catalytic Activity: Oleoyl-[acyl-carrier-protein] + H(2)O = [acyl- carrier-protein] + oleate.
Function: In fatty acid biosynthesis chain termination and release of the free fatty acid product is achieved by hydrolysis of the thio ester by a thioesterase I, a component of the fatty acid synthetase complex. The chain length of the released fatty acid is usually C16. However, in the mammary glands of non-ruminant mammals, and in the uropygial gland of certain waterfowl there exists a second thioesterase which releases medium-chain length fatty acids (C8 to C2).
Similarity: Belongs to the thioesterase family
Subunit: Monomer.
KEGG pathways: Fatty acid biosynthesis; Metabolic pathways
GO function: myristoyl-[acyl-carrier-protein] hydrolase activity (IEA); oleoyl-[acyl-carrier-protein] hydrolase activity (IEA); palmitoyl-[acyl-carrier-protein] hydrolase activity (IEA)
GO process: fatty acid biosynthetic process (IEA)
Domains: Alpha/Beta hydrolase fold; Thioesterase; Thioesterase type II, NRPS/PKS/S-FAS

This is Olah, oleoyl-ACP hydrolase (Rattus norvegicus).